Reaction: acetate + Peptidoglycan-D-glucosamine = Peptideglycan(N-acetyl-D-glucosamine) + H2O
Not balanced or not checked.
Compounds:
- acetate (MNXM26; chebi:30089), C2H3O2, charge -1, SMILES CC(=O)[O-]
- Peptidoglycan-D-glucosamine (MNXM732322; seedM:cpd21084)
- Peptideglycan(N-acetyl-D-glucosamine) (MNXM732324; seedM:cpd02687)
- H2O (WATER; mnx:WATER), H2O, charge 0, SMILES [H]O[H]

The same reaction in each source database:
- ModelSEED: H2O + Peptideglycan(N-acetyl-D-glucosamine) = Acetate + Peptidoglycan-D-glucosamine

Names: peptidoglycan-N-acetylglucosamine amidohydrolase; R09721; peptidoglycan-N-acetylglucosamine deacetylase
EC numbers: 3.5.1.104 (peptidoglycan-N-acetylglucosamine deacetylase)
Source identifiers: ModelSEED rxn16567
MetaNetX MNXR173805
